Plasma amino acids and oxylipins as potential multi-biomarkers for predicting diabetic macular edema
Plasma amino acids and oxylipins as potential multi-biomarkers for predicting diabetic macular edema. Sang Youl Rhee, et al. Sci Rep. 2021;11:9727. PMC8102569, F4

Schematic diagram of a proposed metabolic pathway using plasma metabolites derived from metabolite and lipid profiling of experimental groups including diabetic macular edema (DME) and non-DME subjects. Metabolites labelled with blue characters indicate that relative metabolite levels were lower in DME cases than in non-DME subjects. Metabolites labelled with red characters indicate that relative metabolite levels were higher in DME cases than in non-DME patients. Asterisks indicate statistically significant differences in levels of metabolites distinguishing DME and non-DME individuals (p < 0.05). The metabolic pathway wasmodified from the reported Kyoto Encyclopedia of Genes and Genomes pathway (KEGG, http://www.genome.jp/kegg/).
